UGT1A6 (Homo sapiens): relations recorded in Comparative Toxicogenomics Database
This database curates links between chemicals and genes. Its gene-to-gene pairs are inferred by rule, often only because both genes are linked to the same chemical, so the cited papers may not show a direct effect.

UGT1A6 catalyses a step that follows the step catalysed by ACHE [PMID 12920162, 30080993]; BCHE [PMID 12920162, 30080993]; CES2 [PMID 3705620, 5013373, 7206363, 8930175, 9144407, 12920162 and 7 more]; CYP1A1 [PMID 11186135, 11903872, 15761113, 16023900, 17898154, 32198085]; CYP1A2 [PMID 9241656, 11186135, 11903872, 12401345, 15155549, 15155557 and 13 more]; CYP2B6 [PMID 9241656, 15155549, 23850985]; CYP2C19 [PMID 9241656, 15155549]; CYP2D6 [PMID 12920162, 15625333, 16595712, 21241245]; CYP2E1 [PMID 9241656, 15155549]; SLC22A11 [PMID 12388633, 15843492]; SLC22A6 [PMID 12388633, 15843492]; SLC22A9 [PMID 12388633, 15843492].
UGT1A6 controls consumption of 1-Hydroxypyrene [PMID 15802387]; 1-naphthol [PMID 7646562, 11324718, 12153725, 12756209, 19023562, 22265884 and 1 more]; 4-hydroxyphenytoin [PMID 15855726]; 4-methylumbelliferone [PMID 9429234, 11324718, 15802387, 16023900, 18214896, 25393417 and 2 more]; 4-nitrophenol [PMID 15284531, 15761113, 15802387, 15921999]; N-acetylserotonin [PMID 34910929]; benzene [PMID 17479406]; chrysen-6-ol [PMID 7786300]; chrysin [PMID 10950852]; farnesol [PMID 15320866]; flurbiprofen [PMID 15843492]; irinotecan [PMID 15716465, 35930428]; ketoprofen [PMID 15843492]; lorcaserin [PMID 22259019]; morphine [PMID 12920162]; naproxen [PMID 15843492]; p-cresol [PMID 32421801]; paracetamol [PMID 8687483, 11186135, 11903872, 15761113, 16023900, 16258079 and 1 more]; puerarin [PMID 22648071]; scopoletin [PMID 15802387]; serotonin [PMID 15761113, 15761114, 18214896]; valproic acid [PMID 15761113].
UGT1A6 controls production of 4-methylumbelliferone beta-D-glucuronide [PMID 31812603, 33290829].
UGT1A6 has its expression controlled by AHR [PMID 12948865]; GUSB [PMID 26438400]; NR0B2 [PMID 11368516]; NR1I3 [PMID 22761658]; PPARG [PMID 16197558]; TGFB1 [PMID 30165855].
UGT1A6 is affected by (+)-catechin [PMID 35868516]; 1-chloro-2,4-dinitrobenzene [PMID 20566472]; 17beta-estradiol [PMID 30165855]; 2,3,7,8-tetrachlorodibenzodioxine [PMID 10220484, 11043581, 11368516, 11836014, 12948865, 15044633 and 24 more]; 2-tert-butylhydroquinone [PMID 10220484, 12948865]; 3-methylcholanthrene [PMID 11328961, 19023562, 19118567, 28601433, 33811995]; 4-methylumbelliferone [PMID 26875642]; Aroclor 1254 [PMID 17851650, 18178546, 22659317]; Arsenic [PMID 32525701]; Arsenic Trioxide [PMID 20458559, 29633893]; Auriculasin [PMID 31515991]; Bandrowski's base [PMID 20566472]; Benzo[k]fluoranthene [PMID 15566942]; CGP 52608 [PMID 28238834]; DDT [PMID 31521043]; Licochalcone A [PMID 26875642]; N(alpha)-methyl-L-tryptophan [PMID 31054353]; Nor-9-carboxy-delta9-THC [PMID 30521419]; Omeprazole [PMID 19118567]; S-(1,2-dichlorovinyl)-L-cysteine [PMID 36576512]; aflatoxin B1 [PMID 23630614, 25378103, 27153756, 33354967, 33811995]; alpha-hexylcinnamaldehyde [PMID 20566472]; amentoflavone [PMID 29470958, 32421801]; antimonite [PMID 32076005]; aristolochic acid A [PMID 33212167].
UGT1A6 is affected by arsenite(3-) [PMID 32076005]; belinostat [PMID 33290829]; benzo[a]pyrene [PMID 15566942, 17065433, 18061397, 20106945, 21871943, 25489928 and 3 more]; benzo[b]fluoranthene [PMID 15566942]; beta-naphthoflavone [PMID 7646562, 12883083, 12948865, 17917264, 18094037, 19118567 and 6 more]; bisphenol A [PMID 18214896, 24214726]; bosentan [PMID 29761207]; butyric acid [PMID 30439556]; caffeic acid [PMID 35868516]; camptothecin [PMID 30720231]; chenodeoxycholic acid [PMID 27174168]; chlorogenic acid [PMID 35868516]; chrysene [PMID 15566942]; ciglitazone [PMID 16197558]; cinnamyl alcohol [PMID 20566472]; cobalt dichloride [PMID 19376846]; copper(II) sulfate [PMID 19549813]; curcumin [PMID 16819192]; cyclosporin A [PMID 20106945, 27989131]; cylindrospermopsin [PMID 23726867]; dibenzo[a,l]pyrene [PMID 15566942]; diclofenac [PMID 22265884, 33290829]; dimethyl sulfoxide [PMID 12843640]; dimethylarsinous acid [PMID 20886546]; dioxygen [PMID 33811995].
UGT1A6 is affected by dipotassium bis[mu-tartrato(4-)]diantimonate(2-) trihydrate [PMID 28713220]; disodium selenite [PMID 18175754]; disulfiram [PMID 20566472]; erythrosin B [PMID 16009655, 20041016]; eugenol [PMID 20566472]; fonofos [PMID 22847954]; galangin [PMID 35063619]; indometacin [PMID 22265884]; indoxyl sulfate [PMID 20000589]; isoeugenol [PMID 20566472]; methotrexate [PMID 20854796, 24449571]; morin [PMID 35063619]; myricetin [PMID 35063619]; nickel sulfate [PMID 20566472]; obeticholic acid [PMID 27939613]; ochratoxin A [PMID 17316727]; osimertinib [PMID 34044055]; paracetamol [PMID 16831125, 26772156, 29067470, 32421801, 33387578, 33811995]; parathion [PMID 22847954]; phenanthrene [PMID 15566942]; phenobarbital [PMID 17967931, 24090815, 28541575, 35881160]; phloretin [PMID 35868516]; phloxine B [PMID 20041016]; pirinixic acid [PMID 17151188]; pregnenolone 16alpha-carbonitrile [PMID 16155002, 19144771].
UGT1A6 is affected by procyanidin B2 [PMID 35868516]; pterostilbene [PMID 31812603]; pyrene [PMID 15566942]; quercetin [PMID 18094037, 22334599, 35063619]; rifampicin [PMID 18094037]; rose bengal [PMID 20041016]; silibinin [PMID 15155549]; silicon dioxide [PMID 25895662]; sodium arsenite [PMID 24570342, 28713220, 30562058]; terbufos [PMID 22847954]; triclocarban [PMID 22761658]; valproic acid [PMID 17381134, 29501571]; xanthenes [PMID 18686201, 20041016]; zoledronic acid [PMID 24714768].
UGT1A6 is in a complex with AHR; RORA.